EC 4.4.1.33: R-phycocyanin alpha-cysteine-84 phycourobilin lyase/isomerase

Reaction catalysed:
- phycourobilin-L-cysteinyl(84)-[R-phycocyanin alpha-subunit] = apo-L-cysteinyl(84)-[R-phycocyanin alpha-subunit] + (2R,3E)-phycoerythrobilin
Comments:
- The enzyme, characterized from the cyanobacterium Synechococcus sp. WH8102, catalyzes the covalent attachment of the phycobilin chromophore phycoerythrobilin to cysteine 84 of the alpha subunit of the phycobiliprotein R-phycocyanin and its isomerization to phycourobilin.
Class: Lyases (EC 4.-.-.-) > Carbon-sulfur lyases (EC 4.4.-.-) > Carbon-sulfur lyases (EC 4.4.1.-)
Rhea reactions: phycourobilin-L-cysteinyl(84)-[R-phycocyanin alpha-subunit] = apo-L-cysteinyl(84)-[R-phycocyanin alpha-subunit] + (2R,3E)-phycoerythrobilin (RHEA:45548)
